sma-18 (WB:WBGene00004870)
Organism: Caenorhabditis elegans
Type: Gene Ontology causal activity model

Annotated activities:
- WBGene00004870 acts causally upstream of or within multicellular organism growth [PMID 12717735]